Lipopolysaccharide biosynthesis in Chlamydia trachomatis serovar A (strain ATCC VR-571B / DSM 19440 / HAR-13)

Class: Bacterial outer membrane biogenesis

Member: 2-dehydro-3-deoxyphosphooctonate aldolase, gene kdsA (CTA_0711), UniProt Q3KL39, EC 2.5.1.55
  D-arabinose 5-phosphate + phosphoenolpyruvate + H2O = 3-deoxy-alpha-D-manno-2-octulosonate-8-phosphate + phosphate [RHEA:14053]
  Location: Cytoplasm
  Evidence for the pathway: by sequence model
Member: 3-deoxy-manno-octulosonate cytidylyltransferase, gene kdsB (CTA_0200), UniProt Q3KMI0, EC 2.7.7.38
  3-deoxy-alpha-D-manno-oct-2-ulosonate + CTP = CMP-3-deoxy-beta-D-manno-octulosonate + diphosphate [RHEA:23448]
  Location: Cytoplasm
  Function: Activates KDO (a required 8-carbon sugar) for incorporation into bacterial lipopolysaccharide in Gram-negative bacteria.
  Evidence for the pathway: by sequence model
